DKC1: innate immunity interactions
Curated in InnateDB. Organism: Homo sapiens.

BMI1 interacts with DKC1 (physical association). coimmunoprecipitation, epithelial cell, prostate gland, PMID 24457600; affinity chromatography technology, PMID 24457600
RNF2 interacts with DKC1 (physical association). anti bait coimmunoprecipitation, epithelial cell, prostate gland, PMID 24457600; affinity chromatography technology, PMID 24457600
SUZ12 interacts with DKC1 (physical association). anti bait coimmunoprecipitation, epithelial cell, prostate gland, PMID 24457600; affinity chromatography technology, PMID 24457600
TNIP1 interacts with DKC1 (physical association). coimmunoprecipitation, epithelial cell, cervical cancer cell line, PMID 16601202
ZC3H3 interacts with DKC1 (physical association). anti bait coimmunoprecipitation, epithelial cell, embryonic kidney cell line, PMID 26186194